Curated chemical-gene interactions, Comparative Toxicogenomics Database
Organism: Mus musculus

Interactions in context:
- the compound inhibits the reaction [lipopolysaccharide, Escherichia coli O111 B4 results in increased expression of TNF mRNA] (PMID 32471037)
- the compound inhibits the reaction [lipopolysaccharide, Escherichia coli O111 B4 results in increased expression of TNF protein] (PMID 32471037)

Effects on cell and tissue processes:
- the compound inhibits the reaction [lipopolysaccharide, Escherichia coli O111 B4 results in increased positive regulation of nitric oxide biosynthetic process], in RAW 264.7 Cells (PMID 32471037)

Compound: neosaxitoxin (MeSH C034902)
